PTPRK (protein tyrosine phosphatase receptor type K)
Homo sapiens, DEPOD

Protein substrates and sites (2):
- EGFR (epidermal growth factor receptor): Tyr-1092, Tyr-1197 LPVPEyINQSV, AENAEyLRVAP (in vitro and in vivo); PMID 16263724
- CTNNB1 (catenin beta 1): (in vitro); PMID 8663237
